lipopolysaccharide, Escherichia coli O111 B4
Phoxinus keumkang, Comparative Toxicogenomics Database, MeSH C440499

Lipopolysaccharide, Escherichia coli O111 B4 results in increased expression of mRNA:
- HPXA, HPXB (PMID 29542267)
